The Vasculature Complexity and Connectivity (VCC) Family (TC 8.A.175)
============================================================

Transporter Classification Database family. Class 8: Accessory Factors Involved in Transport; subclass 8.A: Auxiliary transport proteins. 7 transport systems.

8.A.175.1.1  VASCULATURE COMPLEXITY AND CONNECTIVITY (VCC) protein of 163 aas and 4 TMSs in a 1 + 3 TMS arrangement. See family description for details (Yanagisawa et al. 2021).
Example: VCC of Arabidopsis thaliana (Mouse-ear cress)
Protein: VCC (Q9ZV57) - Protein VASCULATURE COMPLEXITY AND CONNECTIVITY - Arabidopsis thaliana (Mouse-ear cress) - 4 TMS

8.A.175.1.2  Uncharacterized protein of 177 aas and 4 TMSs in a 1 + 2 + 1 TMS arrangement.
Example: UP of Cannabis sativa
Protein: KAF4354721 - KAF4354721.1 hypothetical protein F8388_003147 - Cannabis sativa - 4 TMS

8.A.175.2.1  Uncharacterized DUF1218 protein of 262 aas and 5 TMSs in a 1 + 4 TMS arrangement (Sun et al. 2020).
Example: UP of Kingdonia uniflora (Circaeasteraceae, Ranunculales)
Protein: KAF6135836.1 - hypothetical protein GIB67_028155 - Kingdonia uniflora - 5 TMS

8.A.175.2.2  Uncharacterized protein of 245 aas and 5 TMSs in a 2 + 2 + 1 TMS arrangement.
Example: UP of Dendrobium chrysotoxum
Protein: KAH0451545.1 - hypothetical protein IEQ34_018844 - Dendrobium chrysotoxum - 5 TMS

8.A.175.2.3  Uncharacterized protein of 186 aas and 4 TMSs.
Example: UP of Aquilegia coerulea
Protein: PIA30661.1 - hypothetical protein AQUCO_05400040v1 - Aquilegia coerulea - 4 TMS

8.A.175.2.4  Uncharacterized protein of 262 aas and 4 TMSs.
Example: UP of Carya illinoinensis
Protein: KAG2726972.1 - hypothetical protein I3760_01G138100 - Carya illinoinensis - 4 TMS

8.A.175.2.5  Uncharacterized protein of 160 aas and 4 TMSs.
Example: UP of Aegilops tauschii subsp. strangulata
Protein: XP_020163427.1 - uncharacterized protein LOC109748819 - Aegilops tauschii subsp. strangulata - 4 TMS